Heme A biosynthesis in Rhodopseudomonas palustris (strain ATCC BAA-98 / CGA009)

Class: Porphyrin-containing compound metabolism

Sub-pathway: heme A from heme O
Step 1 of 1: Heme A synthase, gene ctaA (RPA2758), UniProt Q6N660, EC 1.17.99.9
  Fe(II)-heme o + 2 A + H2O => Fe(II)-heme a + 2 AH2 [RHEA:63388]
  Cofactors: heme b
  Location: Cell membrane; Multi-pass membrane protein
  Evidence for the pathway: by sequence model
